toluene degradation to 2-hydroxypentadienoate (via toluene-cis-diol) (MetaCyc pathway; reactions matched in BKMS-react)

1. toluene + NADH + H+ + O2 = (1S,2R)-3-methylcyclohexa-3,5-diene-1,2-diol + NAD+
   enzyme: toluene dioxygenase (EC 1.14.12.11)
   note: natural substrates
   ids: KEGG R03559; MetaCyc TOLUENE-DIOXYGENASE-RXN; BRENDA BR40532
2. (2Z,4E)-2-hydroxy-6-oxohepta-2,4-dienoate + H2O = (2Z)-2-hydroxypenta-2,4-dienoate + acetate
   enzyme: 2-hydroxy-6-oxohepta-2,4-dienoate hydrolase (EC 3.7.1.25)
   note: natural substrates
   ids: MetaCyc 2-OH-6-OXOHEPTA-2-4-DIENOATE-HYDR-RXN; BRENDA BR52750
3. 3-methylcatechol + O2 = 2-hydroxy-6-oxohepta-2,4-dienoate
   enzyme:  (EC 1.13.11); 3-carboxyethylcatechol 2,3-dioxygenase (EC 1.13.11.16) [Escherichia coli K-12 mhpB]; catechol 2,3-dioxygenase (EC 1.13.11.2) [Bacillus subtilis subsp. subtilis str. 168 catE]; biphenyl-2,3-diol 1,2-dioxygenase (EC 1.13.11.39); 1,2-dihydroxynaphthalene dioxygenase (EC 1.13.11.56)
   note: natural substrates
   ids: KEGG R04089; MetaCyc CATECHOL-2-3-DIOXYGENASE-RXN; SABIO-RK 3817; BRENDA BS260802,BS422529
4. Toluene-cis-dihydrodiol + NAD+ <=> 2,3-Dihydroxytoluene + NADH + H+
   enzyme: cis-1,2-dihydrobenzene-1,2-diol dehydrogenase (EC 1.3.1.19)
   note: natural substrates
   ids: KEGG R04088; MetaCyc TOLUENE-DIOL-DEHYDROGENASE-RXN
Gene names in square brackets are Swiss-Prot proteins with that EC number.